Pathway figure: Proapoptotic Gene Bad Regulates Brain Development via p53-Mediated Stress Signals in Zebrafish
Paper: The Proapoptotic Gene Bad Regulates Brain Development via p53-Mediated Stress Signals in Zebrafish. Jo-Chi Hung, et al. Cells. 2021 Nov;10(11):2820. PMC8616466, F4a
Possible Homo sapiens genes, matched automatically to the figure's text: TP53, TP63, TP73, BCL2, MMP1, MMP2, MMP3, MMP7, MMP8, MMP9, MMP10, MMP11, MMP12, MMP13, MMP14, MMP15, MMP16, MMP17, MMP19, MMP20, MMP21, MMP23B, MMP24, MMP25, MMP26, MMP27, MMP28, BAD, BID, DNAH5, PCBD1, DNAI1, DNAAF3, SEMA6A

Caption: p53/caspase-8 death signaling involvement in Bad knockdown embryos at 24 hpf. (A) A network signaling death pathway was proposed based on accumulated data. The p53/caspase-8/tBid-mediated death pathway was induced. It also required upstream signaling from loss of Bad, leading to enhanced environmental stress with increased ROS and enhanced apoptotic cell death via the stress/death gene p53 and its correlated downstream gene expression caspase-8 or activation of tBid by cleavage from Bid. (B) Clear upregulation of p53 and caspase-8 demonstrated via qRT-PCR. All data were analyzed using either paired or unpaired Student’s t-tests, as appropriate. * p < 0.01. (C) Identification of apoptotic-related protein expression of p53/caspase-8/tBid as key molecules by Western blotting analysis at 24 hpf. Both p53 and caspase-8 showed stronger expression compared to the control group, correlated with downstream Bid cleavage and anti-apoptotic number Bcl-2 and Bcl-xL expression levels. (D) qRT-PCR evaluation of apoptosis-related gene expression with Bad knockdown in p53 mutant lines at 24 hpf. (E) Western blot analysis of apoptosis-related protein expression with Bad knockdown in p53 mutant fish lines correlated with downstream protein Bid cleavage and anti-apoptotic number Bcl-2 and Bcl-xL expression levels.
